MYO5A: innate immunity interactions
Curated in InnateDB. Organism: Homo sapiens.

- Phosphorylation of MYO5A by AKT2 (phosphorylation; AKT2 as enzyme, MYO5A as enzyme target). in-gel kinase assay, PMID 17515613